Reaction: [Undecaprenyl-diphosphate-galactose-(alpha 1->3)-rhamnose-(alpha 1->4)-mannose-(alpha1->3)-tyvelose] 15 (MNXM1092415) + 4 undecaprenyl diphosphate (MNXM1364680) = 5 Undecaprenyl-diphosphate-galactose-(alpha 1->3)-rhamnose-(alpha 1->4)-mannose-(alpha1->3)-tyvelose (MNXM1094353)
Not balanced or not checked.

The same reaction in each source database:
- BiGG: 4 Undecaprenyl diphosphate + [Undecaprenyl-diphosphate-galactose-(alpha 1->3)-rhamnose-(alpha 1->4)-mannose-(alpha1->3)-tyvelose] 15 = 5 Undecaprenyl-diphosphate-galactose-(alpha 1->3)-rhamnose-(alpha 1->4)-mannose-(alpha1->3)-tyvelose

Names: O-antigen group O:9 46 polymerase yielding a short O antigen length (15 repeat units)

Source identifiers: BiGG OA9_46PST
MetaNetX MNXR160130
